# Zur regulon

Organism: Rhodoferax ferrireducens DSM 15236
Source: RegPrecise 3
Regulator type: Transcription factor
Regulation mode: repressor
Size: 4 genes in 2 operons
Method: comparative genomics reconstruction; positions are relative to the first gene's start codon

Regulated operons:
Operon zur
  Sites: ATAATGCAACTGAATTGCGATAT at -81 (score 6.9); TTAACGCAACTCAATTGCAATAA at -55 (score 6.8)
  zur (Rfer_2054): Zinc uptake regulation protein Zur
Operon znuC-znuB-znuA
  Sites: TTATTGCAATTGAGTTGCGTTAA at -277 (score 6.4); ATATCGCAATTCAGTTGCATTAT at -251 (score 6.6)
  znuC (Rfer_2053): Zinc ABC transporter, ATP-binding protein ZnuC
  znuB (Rfer_2052): Zinc ABC transporter, inner membrane permease protein ZnuB
  znuA (Rfer_2051): Zinc ABC transporter, periplasmic-binding protein ZnuA

Biological process: Zinc homeostasis
Effector: Zinc ion, (Zn2+)
Regulator family: FUR
Regulator locus tag: Rfer_2054
Regulog: Zur - Comamonadaceae
